Triamterene (JP19/USP/INN)
KEGG drug D00386
Also called: Dyrenium (TN)

Properties
* Formula: C12H11N7
* Exact mass: 253.1076
* Mol weight: 253.26

Efficacy
* Diuretic, Aldosterone antagonist, Epithelial sodium channel blocker

Diseases
* Nephrotic syndrome

Targets
* SCNN1
* NR3C2 (MR)

Pathways of the targets
* Aldosterone-regulated sodium reabsorption (hsa04960)

Class
* Cardiovascular agent
* DG03231  Antihypertensive
* DG01885  Potassium-sparing diuretic

Classification
* Anatomical Therapeutic Chemical (ATC) classification > C CARDIOVASCULAR SYSTEM > C03 DIURETICS > C03D ALDOSTERONE ANTAGONISTS AND OTHER POTASSIUM-SPARING AGENTS > C03DB Other potassium-sparing agents > C03DB02 Triamterene
* USP drug classification > Cardiovascular Agents > Diuretics, Potassium-sparing > Triamterene
* Therapeutic category of drugs in Japan > 2  Agents affecting individual organs > 21  Cardiovascular agents > 213  Diuretics > 2133  Antialdosterones
* Drug groups > Cardiovascular agent > DG03231  Antihypertensive
* Drug groups > Cardiovascular agent > DG01885  Potassium-sparing diuretic
* Drug classes > Cardiovascular agent > DG03231  Antihypertensive
* Target-based classification of drugs > Ion channels > Ligand-gated ion channels > Epithelial sodium channel (SCNN) > SCNN1
* Target-based classification of drugs > Nuclear receptors > Estrogen like receptors > 3-Ketosteroid receptor > NR3C2 (MR)
* Drugs listed in the Japanese Pharmacopoeia > Chemicals

Comment
* potassium-sparing diuretic
* Therapeutic category: 2133
* ATC code: C03DB02
* Product: D00386<US>
* Product (mixture): D10269<US>

Cross-references
* CAS: 396-01-0
* PubChem: 7847452
* ChEBI: 9671
* PDB-CCD: DX2[PDBj]
* LigandBox: D00386
* J-GLOBAL: J2.040K
